Organism: Staphylococcus aureus (strain Mu3 / ATCC 700698)

Sub-pathway: heme A from heme O
Step 1 of 1: Heme A synthase, gene ctaA (SAHV_1107), UniProt A7X127, EC 1.17.99.9
  Fe(II)-heme o + 2 A + H2O => Fe(II)-heme a + 2 AH2 [RHEA:63388]
  Cofactors: heme b
  Location: Cell membrane; Multi-pass membrane protein
  Evidence for the pathway: by sequence model

Pathway: heme A biosynthesis (porphyrin-containing compound metabolism) in Staphylococcus aureus (strain Mu3 / ATCC 700698).
